Reduced Tdo2 expression leads to reduced Trp flux through the kynurenine pathway (KP)
Hypoxia Routes Tryptophan Homeostasis Towards Increased Tryptamine Production. Soumya R. Mohapatra, et al. Front Immunol. 2021;12:590532. PMC7933006, F2

Reduced Tdo2 expression leads to reduced Trp flux through the kynurenine pathway (KP). (A) Predicted flux through the large amino acid transporters SLC7A5 and SLC7A8 in hepatocytes under hypoxia (maroon bars) as compared to control normoxic hepatocytes (white bars). The abbreviations used for the transporters are SLC7A5—large neutral amino acids transporter small subunit 1 (LAT1) and SLC7A8—large neutral amino acids transporter small subunit 2 (LAT2). ECM – extracellular matrix (n=3). (B) Graphical depiction of the changes in the flux through the different enzymes involved in the Trp metabolic pathway upon exposure to either normoxia (white bars) or hypoxia (blue bars). Microarray data generated from primary murine hepatocytes exposed to either 48 h hypoxia or normoxia as described in , was integrated into a mathematical model of Trp metabolism to calculate the fluxes through the different enzymes. (n=3) The abbreviations used for the enzyme names are DDC: dopa decarboxylase; TPH1: L-tryptophan hydroxylase 1; IL4I1: interleukin 4 induced 1; INMT: indolethylamine methyltransferase; KATs: kynurenine aminotransferases; KYNU: kynureninase; KMO: kynurenine 3-monooxygenase; HAAO: hydroxyanthranilic acid oxidase and QPRT: quinolinic acid phosphoribosyltransferase. Data represented as mean ± S.E.M. Statistical significance is assumed at p < 0.05 (*p < 0.05, **p < 0.01, ***p < 0.001). ns, not significant.

Candidate Homo sapiens genes, from OCR of the figure and alias matching: SLC7A5, SLC7A8, DDC, KYNU, INMT, TPH1, TDO2, QPRT
Candidate Mus musculus genes, from OCR of the figure and alias matching: Slc7a5, Slc7a8, Ddc, Kynu, Inmt, Tph1, Tdo2, Qprt
